Nalorphine
organism not stated, Comparative Toxicogenomics Database, MeSH D009269

Effects on cell and tissue processes:
- Nalorphine inhibits the reaction [Morphine results in decreased chemical synaptic transmission], in Ganglia, Sympathetic (PMID 6258392)
